Selenocysteinyl-tRNA(Sec) biosynthesis in Dichelobacter nodosus (strain VCS1703A)

Class: Aminoacyl-tRNA biosynthesis

Sub-pathway: L-seryl-tRNA(Sec) from L-serine and tRNA(Sec)
Step 1 of 1: Serine--tRNA ligase, gene serS (DNO_1065), UniProt A5EXS3, EC 6.1.1.11
  tRNA(Ser) + L-serine + ATP = L-seryl-tRNA(Ser) + AMP + diphosphate + H(+) [RHEA:12292]
  tRNA(Sec) + L-serine + ATP = L-seryl-tRNA(Sec) + AMP + diphosphate + H(+) [RHEA:42580]
  Location: Cytoplasm
  Evidence for the pathway: by sequence model
